# Hydrazide-linked Pyridine-Artificial Proton Channel (HP-APC) Family (TC 1.D.270)

Transporter Classification Database family. Class 1: Channels/Pores; subclass 1.D: Non-Ribosomally Synthesized Channels.

The Hydrazide-linked Pyridine-Artificial Proton Channel (HP-APC) Family Artificial proton channels exhibiting high selectivity are largely unexplored. Inspired by the DNA duplex's iconic helical structure, Xu et al. 2025 presented a novel strategy for designing a molecular-scale staircase configuration. The resulting molecular staircase (MS), predominantly linear in shape, consists of pyridine units linked by hydrazide groups, with backbone rigidity enhanced by intramolecular H-bonding. This MS incorporates up to five proton-transporting motifs, demonstrating remarkable efficacy as a proton-conducting channel within lipid bilayer membranes. Our findings indicate that the MS exhibits high proton transport activity (EC50 of 0.31 mol%, relative to lipids) and significant selectivity for protons, with selectivity values of 160.3 for K+, 90.5 for Na+, and 3.5 for Cl. These results underscore the potential of the MS and its variants as a highly selective and efficient proton channel, advancing the field of artificial ion transport systems (Xu et al. 2025).